ceramide biosynthesis (BRENDA pathway; reactions matched in BKMS-react)

- 3-dehydrosphinganine reductase (EC 1.1.1.102) [Homo sapiens KDSR; Mus musculus Kdsr; Saccharomyces cerevisiae S288C TSC10; Arabidopsis thaliana TSC10A, TSC10B]: sphinganine + NADP+ = 3-dehydrosphinganine + NADPH + H+
   note: natural substrates
   ids: KEGG R02978; MetaCyc 3-DEHYDROSPHINGANINE-REDUCTASE-RXN,RXN-20505; BRENDA BR29168
- sphingosine N-acyltransferase (EC 2.3.1.24) [Homo sapiens CERS1, CERS2, CERS3, CERS4, CERS5, CERS6; Mus musculus Cers1, Cers2, Cers3, Cers4, Cers5, Cers6]; sphingoid base N-palmitoyltransferase (EC 2.3.1.291) [Homo sapiens CERS5, CERS6; Mus musculus Cers5, Cers6; Arabidopsis thaliana LOH2]; very-long-chain ceramide synthase (EC 2.3.1.297) [Homo sapiens CERS2, CERS3; Mus musculus Cers2, Cers3; Saccharomyces cerevisiae S288C LAC1, LAG1]; ultra-long-chain ceramide synthase (EC 2.3.1.298) [Homo sapiens CERS3; Mus musculus Cers3]; sphingoid base N-stearoyltransferase (EC 2.3.1.299) [Homo sapiens CERS1; Mus musculus Cers1]: acyl-CoA + sphinganine = N-acylsphinganine + CoA
   note: natural substrates, generic
   ids: KEGG R06517; MetaCyc RXN-7792; BRENDA BS320738,BS449519
- serine C-palmitoyltransferase (EC 2.3.1.50) [Homo sapiens SPTLC1, SPTLC2, SPTLC3; Mus musculus Sptlc1, Sptlc2, Sptlc3; Saccharomyces cerevisiae S288C LCB2, LCB1; Arabidopsis thaliana LCB2a, LCB2b, LCB1]: palmitoyl-CoA + L-serine = CoA + 3-dehydro-D-sphinganine + CO2
   note: natural substrates
   ids: KEGG R01281; MetaCyc SERINE-C-PALMITOYLTRANSFERASE-RXN; SABIO-RK 1497; BRENDA BR44052
- sphingolipid 4-desaturase (EC 1.14.19.17) [Homo sapiens DEGS1, DEGS2; Mus musculus Degs1, Degs2; Arabidopsis thaliana At4g04930]: a dihydroceramide + 2 ferrocytochrome b5 + O2 + 2 H+ = a (4E)-sphing-4-enine ceramide + 2 ferricytochrome b5 + 2 H2O
   note: natural substrates, generic, protein
   ids: KEGG R06519; MetaCyc RXN-16332; BRENDA BR51368
- 4-coumarate-CoA ligase (EC 6.2.1.12) [Arabidopsis thaliana 4CL1, 4CL2, 4CL3, 4CL4, 4CLL1, 4CLL2, 4CLL3, 4CLL6, 4CLL8]; long-chain-fatty-acid-CoA ligase (EC 6.2.1.3) [Homo sapiens ACSBG1, ACSBG2, ACSL1, ACSL3, ACSL4, ACSL5, ACSL6, SLC27A1, SLC27A2, SLC27A3, SLC27A4, SLC27A5; Mus musculus Acsbg1, Acsbg2, Acsl1, Acsl3, Acsl4, Acsl5, Acsl6, Slc27a1, Slc27a2, Slc27a3, Slc27a4, Slc27a5; Saccharomyces cerevisiae S288C FAA1, FAA2, FAA3, FAA4; Escherichia coli K-12 fadD; Arabidopsis thaliana LACS1, LACS2, LACS3, LACS4, LACS5, LACS6, LACS7, LACS8, LACS9; Bacillus subtilis subsp. subtilis str. 168 lcfA, lcfB]; phenylacetate-CoA ligase (EC 6.2.1.30) [Escherichia coli K-12 paaK]; OPC-8:CoA ligase (EC 6.2.1.B3); firefly luciferase (EC 1.13.12.7): ATP + a long-chain fatty acid + CoA = AMP + diphosphate + a long-chain fatty acyl-CoA
   note: general reaction; natural substrates
   ids: KEGG R00390,R01280; MetaCyc RXN-16380,RXN-7904,RXN-9623; SABIO-RK 10953,1496; BRENDA BR82,BS287
Gene names in square brackets are Swiss-Prot proteins with that EC number.